polyhydroxydecanoate biosynthesis

Source: MetaCyc pathway diagram

Processes:
1. a (3R)-3-hydroxydecanoyl-[acp] + coenzyme A => (3R)-hydroxydecanoyl-CoA + acyl-carrier protein
2. (3R)-hydroxydecanoyl-CoA + a poly[(R)-3-hydroxydecanoate] => a poly[(R)-3-hydroxydecanoate] + coenzyme A
   catalysed by: poly[R)-3-hydroxydecanoate polymerase
3. a (3R)-3-hydroxyacyl-CoA <=> a (2E)-alk-2-enoyl-CoA + H2O
   catalysed by: peroxisomal multifunctional enzyme type 2; DBP; D-specific enoyl-CoA hydratase [peroxisome]; very-long-chain 3-hydroxyacyl-CoA dehydratase; (R)-specific enoyl-CoA hydratase

Identifier: PWY-6657
